Sphingolipid metabolism
Source: KEGG, through Pathway Commons. Organism: Homo sapiens.
Linked maps: Glycine, serine and threonine metabolism; Glycosphingolipid biosynthesis - ganglio series; Glycosphingolipid biosynthesis - globo series; Glycosphingolipid biosynthesis - lacto and neolacto series; Glycosphingolipid biosynthesis - neo-lactoseries
Pathway Commons derived these pairs by rule from the database's reactions. Any PMIDs belong to those reactions, and may not test the pair.

Network:
- ACER3 catalyses a step that precedes the step catalysed by DEGS1.
- ARSA catalyses a step that precedes the step catalysed by GAL3ST1 [PMID 8830034]; GALC [PMID 235289, 239890, 1352993, 1670590, 1678251, 2562955 and 11 more]; LCT, UGT8.
- ASAH1 catalyses a step that precedes the step catalysed by ACER3, CERK, DEGS1, GBA1, LCT, SGMS1, SGMS2, SMPD1, SPHK2, SPTLC1, UGCG, UGT8; GALC [PMID 8281145, 8955159].
- B4GALT6 catalyses a step that precedes the step catalysed by GALC, GBA1, GLB1, LCT, UGCG, UGT8.
- DEGS1 catalyses a step that precedes the step catalysed by ASAH1, GALC, GBA1, LCT, SGMS2, SMPD1; CERK [PMID 8449895, 9188692, 10722759, 10880336, 11937514, 11956206]; SGMS1 [PMID 8449895, 9188692, 10722759, 10880336, 11937514, 14685263]; UGCG [PMID 8643456]; UGT8 [PMID 9125199].
- GAL3ST1 catalyses a step that precedes the step catalysed by ARSA [PMID 8830034]; GALC, LCT, UGT8.
- GALC catalyses a step that precedes the step catalysed by ASAH1 [PMID 2717620, 7601472, 7744740, 7852280, 8281145, 8399327 and 6 more]; B4GALT6, CERK, DEGS1, GAL3ST1, GBA1, GLA, GLB1, LCT, SGMS1, SGMS2, SMPD1; UGCG [PMID 8643456]; UGT8 [PMID 9125199].
- GBA1 catalyses a step that precedes the step catalysed by ASAH1 [PMID 3456607, 7744740, 8889578, 8955159, 10406958, 10781797 and 5 more]; B4GALT6, DEGS1, GALC, GLB1, LCT, SGMS2, SMPD1; CERK [PMID 11956206, 15982918]; SGMS1 [PMID 14685263, 15982918]; UGCG [PMID 8643456]; UGT8 [PMID 9125199].
- GLA catalyses a step that precedes the step catalysed by GAL3ST1, GBA1, GLB1, LCT, UGCG, UGT8; GALC [PMID 39940, 2717620, 3014515, 7504405, 7852280, 8281145 and 7 more].
- GLB1 catalyses a step that precedes the step catalysed by B4GALT6, GLA, LCT, UGCG, UGT8; GALC [PMID 39554, 1755850, 1794986, 1953646, 2111707, 3143362 and 7 more]; GBA1 [PMID 39554, 1755850, 1794986, 1953646, 2111707, 3143362 and 8 more].
- KDSR catalyses a step that precedes the step catalysed by ACER3, ASAH1, SPTLC1; SPHK2 [PMID 10751414, 15328338].
- LCT catalyses a step that precedes the step catalysed by ASAH1 [PMID 6790523]; B4GALT6, CERK, DEGS1, GAL3ST1, GALC, GBA1, GLA, GLB1, SGMS1, SGMS2, SMPD1; UGCG [PMID 6790523, 8643456]; UGT8 [PMID 6790523, 9125199].
- NEU1 catalyses a step that precedes the step catalysed by GAL3ST1, LCT, UGT8; GALC [PMID 39554, 1755850, 1794986, 1953646, 2111707, 3143362 and 7 more].
- Each of NEU2, NEU3, NEU4 catalyses a step that precedes the step catalysed by GAL3ST1, GALC, LCT, UGT8.
- Each of PLPP3, SGPP1 catalyses a step that precedes the step catalysed by ACER3, ASAH1, GALC, GBA1, KDSR, LCT, SGMS1, SGMS2, SMPD1, UGCG, UGT8; DEGS1 [PMID 9188692, 14977409, 17466261].
- SGMS1 catalyses a step that precedes the step catalysed by ASAH1, CERK, DEGS1, GALC, GBA1, LCT, PLPP3, SGMS2, UGCG, UGT8; SMPD1 [PMID 1313189, 7523573, 10200443, 11031259, 11777929, 15271800 and 2 more].
- SGMS2 catalyses a step that precedes the step catalysed by ASAH1, CERK, DEGS1, GALC, GBA1, LCT, PLPP3, SGMS1, SMPD1, UGCG, UGT8.
- SGPL1 catalyses a step that precedes the step catalysed by PLPP3, SGPP1, SPHK2.
- SMPD1 catalyses a step that precedes the step catalysed by ASAH1 [PMID 1313189, 1718266, 1740330, 1840600, 7523573, 7744740 and 9 more]; CERK, DEGS1, GALC, GBA1, LCT, SGMS2, UGT8; SGMS1 [PMID 1313189, 7523573, 10200443, 11031259, 11777929, 15271800 and 2 more]; UGCG [PMID 1313189, 7523573, 10200443, 11031259, 11777929, 15271800 and 1 more].
- SPHK2 catalyses a step that precedes the step catalysed by ASAH1, SGPL1.
- SPTLC1 catalyses a step that precedes the step catalysed by ASAH1; KDSR [PMID 9363775, 10722674, 15328338, 17023427, 17331073, 19416851 and 9 more].
- UGCG catalyses a step that precedes the step catalysed by ASAH1, CERK, DEGS1, GALC, GLB1, LCT, SGMS1, SGMS2, SMPD1, UGT8; B4GALT6 [PMID 8643456, 10320813, 14662772, 15799713, 23290777, 23882130 and 2 more]; GBA1 [PMID 8643456].
- UGT8 catalyses a step that precedes the step catalysed by ASAH1, B4GALT6, CERK, DEGS1, GBA1, GLB1, LCT, SGMS1, SGMS2, SMPD1, UGCG; GAL3ST1 [PMID 8830034, 9125199]; GALC [PMID 9125199].
- Digalactosylceramide is consumed under control of GAL3ST1 [PMID 9030544]; GLA.
- Lecithin is consumed under control of SGMS1 [PMID 15271800]; SGMS2.
- Each of Hexadecenal, O-phosphoethanolamine is consumed under control of SGPL1.
- Sphingomyelin is consumed under control of SGMS1, SGMS2, SMPD1.
- Ceramide is consumed under control of ASAH1, CERK, DEGS1, GALC, GBA1, LCT, SGMS2, UGT8; SGMS1, SMPD1, UGCG [PMID 15271800].
- UDP-D-glucose is consumed under control of UGCG [PMID 15271800].
- PHOSPHOCHOLINE is consumed under control of SGMS1, SMPD1.
- UDP-D-galactose is consumed under control of B4GALT6, GALC, GLB1, UGT8.
- Cerebroside is consumed under control of GAL3ST1, GALC, LCT, UGT8.
- D-Galactose is consumed under control of GALC, GLB1, LCT.
- Glucose is consumed under control of GBA1, LCT, UGCG.
- Each of Lecithin, 1,2-diacyl-sn-glycerol is consumed under control of SGMS1, SGMS2.
- UDPglucose is consumed under control of UGCG.
- Each of acceptor, hydrogen donor is consumed under control of DEGS1.
- Each of coenzyme A, palmitoyl-CoA, L-serine is consumed under control of SPTLC1.
- N-acylsphingosine 1-phosphate is consumed under control of PLPP3, SGPP1.
- sphingosine is consumed under control of ASAH1, SPHK2.
- sphinganine is consumed under control of ACER3, ASAH1, KDSR, SPHK2.
- sphinganine 1-phosphate is consumed under control of PLPP3, SGPL1; SGPP1 [PMID 12815058].
- UDP is consumed under control of B4GALT6, GALC, GLB1, UGCG, UGT8.
- 3-dehydrosphinganine is consumed under control of KDSR, SPTLC1.
- beta-D-galactosyl-(1->4)-beta-D-glucosyl-(1<->1)-N-acylsphingosine is consumed under control of B4GALT6, GLB1.
- Each of 3'-phospho-5'-adenylyl sulfate, adenosine 3',5'-bismonophosphate is consumed under control of GAL3ST1.
- galactosylceramide sulfate is consumed under control of ARSA, GAL3ST1.
- D-glucosyl-N-acylsphingosine is consumed under control of B4GALT6 [PMID 11172001]; GBA1 [PMID 11933202, 12667141, 15982918]; GLB1, LCT, UGCG.
- N-acetyl-alpha-neuraminosyl-(2->3)-beta-D-galactosylceramide is consumed under control of NEU1, NEU2, NEU3, NEU4.
- N-acylsphinganine is consumed under control of DEGS1 [PMID 8449895, 9188692, 10722759, 10880336, 11937514].
- Each of N-acylphytosphingosine, phytosphingosine is consumed under control of ASAH1.
- fatty acid is consumed under control of ACER3, ASAH1.
- sphingosine 1-phosphate is consumed under control of PLPP3; SGPL1 [PMID 14570870]; SGPP1, SPHK2 [PMID 12531554, 12815058, 16520486, 16584625, 16996023].
- Digalactosylceramide is used to produce Cerebroside, D-Galactose, adenosine 3',5'-bismonophosphate.
- Lecithin is used to produce 1,2-diacyl-sn-glycerol, Sphingomyelin.
- Each of Hexadecenal, O-phosphoethanolamine is used to produce sphingosine 1-phosphate.
- Sphingomyelin is used to produce Ceramide, Lecithin, PHOSPHOCHOLINE.
- Ceramide is used to produce 1,2-diacyl-sn-glycerol, Cerebroside, D-glucosyl-N-acylsphingosine, N-acylsphinganine, N-acylsphingosine 1-phosphate, Sphingomyelin, UDP, fatty acid, hydrogen donor, sphingosine.
- Each of UDP-D-glucose, UDPglucose is used to produce D-glucosyl-N-acylsphingosine, UDP.
- PHOSPHOCHOLINE is used to produce Sphingomyelin.
- UDP-D-galactose is used to produce Cerebroside, UDP, beta-D-galactosyl-(1->4)-beta-D-glucosyl-(1<->1)-N-acylsphingosine.
- Cerebroside is used to produce Ceramide, D-Galactose, UDP-D-galactose, adenosine 3',5'-bismonophosphate, galactosylceramide sulfate.
- D-Galactose is used to produce Cerebroside, beta-D-galactosyl-(1->4)-beta-D-glucosyl-(1<->1)-N-acylsphingosine.
- Glucose is used to produce D-glucosyl-N-acylsphingosine.
- acceptor is used to produce hydrogen donor [PMID 423207, 1976062, 8301571, 14004224, 14257634, 15734728]; N-acylsphinganine.
- coenzyme A is used to produce L-serine, palmitoyl-CoA.
- Each of palmitoyl-CoA, L-serine is used to produce 3-dehydrosphinganine, coenzyme A.
- N-acylsphingosine 1-phosphate is used to produce Ceramide.
- sphingosine is used to produce Ceramide; sphingosine 1-phosphate [PMID 8413613, 10463951, 12531554, 16520486, 16584625, 16996023].
- sphinganine is used to produce 3-dehydrosphinganine, N-acylsphinganine, sphinganine 1-phosphate.
- sphinganine 1-phosphate is used to produce O-phosphoethanolamine, hexadecanal, sphinganine.
- hydrogen donor is used to produce Ceramide; acceptor [PMID 3107223, 3931955, 6406469, 9378846, 10027795, 11050152 and 4 more].
- UDP is used to produce Ceramide, D-glucosyl-N-acylsphingosine, UDP-D-galactose, UDP-D-glucose, UDPglucose.
- 1,2-diacyl-sn-glycerol is used to produce Ceramide, Lecithin.
- 3-dehydrosphinganine is used to produce L-serine, palmitoyl-CoA, sphinganine.
- beta-D-galactosyl-(1->4)-beta-D-glucosyl-(1<->1)-N-acylsphingosine is used to produce D-Galactose, D-glucosyl-N-acylsphingosine, UDP-D-galactose.
- 3'-phospho-5'-adenylyl sulfate is used to produce adenosine 3',5'-bismonophosphate, galactosylceramide sulfate.
- adenosine 3',5'-bismonophosphate is used to produce 3'-phospho-5'-adenylyl sulfate, Cerebroside.
- galactosylceramide sulfate is used to produce 3'-phospho-5'-adenylyl sulfate, Cerebroside, sulfuric acid.
- D-glucosyl-N-acylsphingosine is used to produce Ceramide, Glucose, UDP, UDP-D-glucose, UDPglucose; beta-D-galactosyl-(1->4)-beta-D-glucosyl-(1<->1)-N-acylsphingosine [PMID 11172001].
- N-acetyl-alpha-neuraminosyl-(2->3)-beta-D-galactosylceramide is used to produce Cerebroside, Neu5Ac.
- N-acylsphinganine is used to produce Ceramide, acceptor.
- N-acylphytosphingosine is used to produce fatty acid, phytosphingosine.
- fatty acid is used to produce Ceramide, N-acylphytosphingosine, N-acylsphinganine.
- sphingosine 1-phosphate is used to produce ATP, Hexadecenal; sphingosine [PMID 12531554, 12815058, 16520486, 16584625, 16996023]; O-phosphoethanolamine [PMID 14570870].
- phytosphingosine is used to produce N-acylphytosphingosine.
- ACER3 controls production of N-acylsphinganine.
- ARSA controls production of Cerebroside, sulfuric acid.
- ASAH1 controls production of Ceramide, N-acylphytosphingosine, N-acylsphinganine, fatty acid, phytosphingosine, sphingosine.
- B4GALT6 controls production of D-glucosyl-N-acylsphingosine, UDP, UDP-D-galactose; beta-D-galactosyl-(1->4)-beta-D-glucosyl-(1<->1)-N-acylsphingosine [PMID 10320813, 11172001, 23882130, 24498430, 33673027].
- CERK controls production of N-acylsphingosine 1-phosphate [PMID 11956206, 21111813, 29269995].
- DEGS1 controls production of Ceramide, N-acylsphinganine, acceptor, hydrogen donor.
- GAL3ST1 controls production of 3'-phospho-5'-adenylyl sulfate, Cerebroside, adenosine 3',5'-bismonophosphate, galactosylceramide sulfate.
- GALC controls production of Ceramide, Cerebroside, D-Galactose, UDP, UDP-D-galactose.
- GBA1 controls production of Ceramide, D-glucosyl-N-acylsphingosine, Glucose.
- GLA controls production of Cerebroside, D-Galactose.
- GLB1 controls production of D-Galactose, UDP, UDP-D-galactose, beta-D-galactosyl-(1->4)-beta-D-glucosyl-(1<->1)-N-acylsphingosine; D-glucosyl-N-acylsphingosine [PMID 39554, 1755850, 1794986, 1953646, 2111707, 3143362 and 6 more].
- KDSR controls production of 3-dehydrosphinganine, sphinganine.
- LCT controls production of Ceramide, Cerebroside, D-Galactose, D-glucosyl-N-acylsphingosine, Glucose.
- Each of NEU1, NEU2, NEU3, NEU4 controls production of Cerebroside, Neu5Ac.
- PLPP3 controls production of Ceramide, sphinganine, sphingosine.
- SGMS1 controls production of Ceramide, Lecithin, PHOSPHOCHOLINE, Sphingomyelin; 1,2-diacyl-sn-glycerol [PMID 4339164, 4817756, 14685263, 14976195, 17449912, 28742512].
- SGMS2 controls production of Ceramide, Lecithin, Sphingomyelin; 1,2-diacyl-sn-glycerol [PMID 4339164, 4817756, 14685263, 17449912, 17982138, 19233134 and 1 more].
- SGPL1 controls production of Hexadecenal, sphingosine 1-phosphate; O-phosphoethanolamine, hexadecanal [PMID 11018465, 14570870, 18558101, 30090628, 30635364].
- SGPP1 controls production of Ceramide, sphinganine; sphingosine [PMID 12531554, 12815058, 16520486, 16584625, 16996023].
- SMPD1 controls production of PHOSPHOCHOLINE, Sphingomyelin; Ceramide [PMID 1313189, 7523573, 10200443, 11031259, 11777929, 16636669].
- SPHK2 controls production of sphingosine [PMID 12531554, 12815058, 16520486, 16584625, 16996023]; sphinganine 1-phosphate, sphingosine 1-phosphate.
- SPTLC1 controls production of 3-dehydrosphinganine, L-serine, coenzyme A, palmitoyl-CoA.
- UGCG controls production of Ceramide, Glucose, UDP, UDP-D-glucose, UDPglucose; D-glucosyl-N-acylsphingosine [PMID 8643456].
- UGT8 controls production of Ceramide, Cerebroside, UDP-D-galactose; UDP [PMID 9125199, 9748263, 23290777].
- Digalactosylceramide reacts with 3'-phospho-5'-adenylyl sulfate.
- Each of Lecithin, UDP-D-glucose reacts with Ceramide [PMID 15271800].
- Hexadecenal reacts with O-phosphoethanolamine.
- Sphingomyelin reacts with 1,2-diacyl-sn-glycerol.
- Ceramide reacts with UDP-D-glucose [PMID 15271800]; D-Galactose, Glucose, Lecithin, PHOSPHOCHOLINE, UDP-D-galactose, UDPglucose, acceptor.
- Each of PHOSPHOCHOLINE, Glucose, Lecithin, UDPglucose reacts with Ceramide.
- Each of UDP-D-galactose, D-Galactose reacts with Ceramide, D-glucosyl-N-acylsphingosine.
- Cerebroside reacts with 3'-phospho-5'-adenylyl sulfate, UDP.
- Ceramide reacts with acceptor.
- coenzyme A reacts with 3-dehydrosphinganine, carbon dioxide.
- palmitoyl-CoA reacts with L-serine.
- Each of sphingosine, sphinganine reacts with fatty acid.
- carbon dioxide reacts with 3-dehydrosphinganine.
- ADP reacts with sphingosine 1-phosphate.
- hydrogen donor reacts with N-acylsphinganine.
- UDP reacts with D-glucosyl-N-acylsphingosine, beta-D-galactosyl-(1->4)-beta-D-glucosyl-(1<->1)-N-acylsphingosine.
- adenosine 3',5'-bismonophosphate reacts with galactosylceramide sulfate.
- fatty acid reacts with phytosphingosine.

Genes (27): ACER3, ARSA, ASAH1, B4GALT6, CERK, DEGS1, GAL3ST1, GALC, GBA1, GLA, GLB1, KDSR, LCT, NEU1, NEU2, NEU3, NEU4, PLPP3, SGMS1, SGMS2, SGPL1, SGPP1, SMPD1, SPHK2, SPTLC1, UGCG, UGT8
Small molecules (42): 1,2-diacyl-sn-glycerol; 3'-phospho-5'-adenylyl sulfate; 3-dehydrosphinganine; ADP; ATP; Ceramide; Cerebroside; D-Galactose; D-glucosyl-N-acylsphingosine; Digalactosylceramide; Glucose; Hexadecenal; L-serine; Lecithin; N-acetyl-alpha-neuraminosyl-(2->3)-beta-D-galactosylceramide; N-acylphytosphingosine; N-acylsphinganine; N-acylsphingosine 1-phosphate; Neu5Ac; O-phosphoethanolamine; PHOSPHOCHOLINE; Sphingomyelin; UDP; UDP-D-galactose; UDP-D-glucose; UDPglucose; acceptor; adenosine 3',5'-bismonophosphate; beta-D-galactosyl-(1->4)-beta-D-glucosyl-(1<->1)-N-acylsphingosine; carbon dioxide; coenzyme A; fatty acid; galactosylceramide sulfate; hexadecanal; hydrogen donor; palmitoyl-CoA; phytosphingosine; sphinganine; sphinganine 1-phosphate; sphingosine; sphingosine 1-phosphate; sulfuric acid